MNXR204901: reaction in the MetaNetX namespace

Reaction: 780 D-mannose (MNXM1364107) + 220 alpha-D-galactose (MNXM1364486) = D-galactonate (MNXM1734) + 999 H2O (WATER)
Not balanced or not checked.

The same reaction in each source database:
- VMH GALMANNAN_DEGe: 999 Water + Carob galactomannan => 220 D-Galactose + 780 D-Mannose
- VMH GALMANNAN_DEGepp: 999 Water + Carob galactomannan => 220 D-Galactose + 780 D-Mannose
